Leukotriene C4
Mus musculus, Comparative Toxicogenomics Database, MeSH D017997

Leukotriene C4 results in increased expression of mRNA:
- Ccl12, Ccl2, Cxcl1, Egfr, Il13 (PMID 12388339)

Leukotriene C4 results in increased phosphorylation of protein:
- Mapk1, Mapk3 (PMID 19837106)

Leukotriene C4 results in increased activity of protein:
- Gpr17 (PMID 18974869)

Leukotriene C4 results in increased expression of protein:
- Mmp9 (PMID 19837106)

Interactions in context:
- ALOX5 protein promotes the reaction [Ovalbumin results in increased abundance of Leukotriene C4] (PMID 12794006)
- zileuton inhibits the reaction [ALOX5 protein promotes the reaction [Ovalbumin results in increased abundance of Leukotriene C4]] (PMID 12794006)
- CYSLTR1 protein binds to and affects the susceptibility to Leukotriene C4 (PMID 11932261)
- Leukotriene C4 inhibits the reaction [Leukotriene D4 binds to CYSLTR1 protein] (PMID 11705452)
- Leukotriene C4 inhibits the reaction [Zymosan results in increased expression of HMOX1 protein] (PMID 11454666)
- 2-(2-amino-3-methoxyphenyl)-4H-1-benzopyran-4-one inhibits the reaction [Leukotriene C4 results in increased expression of MMP9 protein] (PMID 19837106)
- SB 203580 inhibits the reaction [Leukotriene C4 results in increased expression of MMP9 protein] (PMID 19837106)
- Leukotriene C4 inhibits the reaction [[Zymosan results in increased expression of NOS2 protein] which results in increased chemical synthesis of Nitrites] (PMID 11454666)
- PLA2G5 protein promotes the reaction [Zymosan results in increased metabolism of Leukotriene C4] (PMID 14761945)
- PTGS1 gene mutant form promotes the reaction [Carbon Tetrachloride results in increased abundance of Leukotriene C4] (PMID 25432964)
